Octocog alfa (INN)
KEGG drug D05401
Also called: Octocog alfa (genetical recombination) (JAN); Factor VIII (rDNA); Kogenate FS (TN)

Efficacy
- Bleeding suppressant, Replenisher (coagulation factor)

Targets
- F8* [HSA_VAR:2157v1]

Pathways of the targets
- Complement and coagulation cascades (hsa04610)

Class
- Blood modifier agent
- DG02016  Hemostatics
- DG02014  Blood coagulation accelerant
- DG02013  Blood coagulation factor

Classification
- Anatomical Therapeutic Chemical (ATC) classification > B BLOOD AND BLOOD FORMING ORGANS > B02 ANTIHEMORRHAGICS > B02B VITAMIN K AND OTHER HEMOSTATICS > B02BD Blood coagulation factors > B02BD02 Coagulation factor VIII
- Drug groups > Blood modifier agent > DG02016  Hemostatics > DG02014  Blood coagulation accelerant > DG02013  Blood coagulation factor > DG00170  Blood coagulation factor VIII
- Target-based classification of drugs > Peptidases and inhibitors > Other related factors > Complement and coagulation > F8* [HSA_VAR:2157v1]
- New drug approvals in Europe [br08329.html] > European public assessment reports (EPAR) authorised medicine

Comment
- recombinant Factor VIII (BDDrFVIII)
- ATC code: B02BD02
- Chemical structure group: DG00170
- Product (DG00170): D08798<JP> D05409<JP> D10227<JP> D10539<JP> D10758<JP> D10759<JP> D10760<JP> D10771<JP> D10818<JP> D10831<JP> D10842<JP> D12441<JP>

Cross-references
- CAS: 139076-62-3
- PubChem: 17398295
